MNXR200647: lipid A phosphoethanolamine transferase

Reaction: alpha-D-Kdo-(2->4)-alpha-D-Kdo-(2->6)-dephospho-lipid A (H. pylori) (MNXM1560202) + a phosphatidylethanolamine (MNXM734020) = alpha-D-Kdo-(2->4)-alpha-D-Kdo-(2->6)-1-PEtN-lipid A (H. pylori) (MNXM1560203) + a 1,2-diacyl-sn-glycerol (MNXM738562)
Mass and charge balanced.
Compounds:
- alpha-D-Kdo-(2->4)-alpha-D-Kdo-(2->6)-dephospho-lipid A (H. pylori) (MNXM1560202; metacycM:CPD2DNV-8), C128H233N2O36P, charge -4, SMILES CCCCCCCCCCCCCCCCCC(=O)O[C@H](CCCCCCCCCCCCC)CC(=O)N[C@H]1[C@H](OC[C@H]2O[C@H](O)[C@H](NC(=O)C[C@H](O)CCCCCCCCCCCCCCC)[C@@H](OC(=O)C[C@H](O)CCCCCCCCCCCCC)[C@@H]2O)O[C@H](CO[C@]2(C(=O)[O-])C[C@@H](O[C@]3(C(=O)[O-])C[C@@H](O)[C@@H](O)[C@@H]([C@H](O)CO)O3)[C@@H](O)[C@@H]([C@H](O)CO)O2)[C@@H](OP(=O)([O-])[O-])[C@@H]1OC(=O)C[C@@H](CCCCCCCCCCCCCCC)OC(=O)CCCCCCCCCCCCC
- a phosphatidylethanolamine (MNXM734020; metacycM:L-1-PHOSPHATIDYL-ETHANOLAMINE), C7H12NO8P*2, charge 0, SMILES [*]C(=O)OC[C@H](COP(=O)([O-])OCC[NH3+])OC([*])=O
- alpha-D-Kdo-(2->4)-alpha-D-Kdo-(2->6)-1-PEtN-lipid A (H. pylori) (MNXM1560203; metacycM:CPD2DNV-9), C130H239N3O39P2, charge -4, SMILES CCCCCCCCCCCCCCCCCC(=O)O[C@H](CCCCCCCCCCCCC)CC(=O)N[C@H]1[C@H](OC[C@H]2O[C@H](OP(=O)([O-])OCC[NH3+])[C@H](NC(=O)C[C@H](O)CCCCCCCCCCCCCCC)[C@@H](OC(=O)C[C@H](O)CCCCCCCCCCCCC)[C@@H]2O)O[C@H](CO[C@]2(C(=O)[O-])C[C@@H](O[C@]3(C(=O)[O-])C[C@@H](O)[C@@H](O)[C@@H]([C@H](O)CO)O3)[C@@H](O)[C@@H]([C@H](O)CO)O2)[C@@H](OP(=O)([O-])[O-])[C@@H]1OC(=O)C[C@@H](CCCCCCCCCCCCCCC)OC(=O)CCCCCCCCCCCCC
- a 1,2-diacyl-sn-glycerol (MNXM738562; metacycM:DIACYLGLYCEROL), C5H6O5*2, charge 0, SMILES [*]C(=O)OC[C@H](CO)OC([*])=O
EC numbers: 2.7.8.43 (lipid A phosphoethanolamine transferase)

The same reaction in each source database:
- MetaCyc RXN2DNV-9: a phosphatidylethanolamine + alpha-D-Kdo-(2->4)-alpha-D-Kdo-(2->6)-dephospho-lipid A (H. pylori) => alpha-D-Kdo-(2->4)-alpha-D-Kdo-(2->6)-1-PEtN-lipid A (H. pylori) + a 1,2-diacyl-sn-glycerol
